RHOD: pathway-derived functional interactions
Reactome functional interaction network. Organism: Homo sapiens.

- RHOD is acted on by [catalysis] ARHGAP1, ARHGAP26, ARHGAP32, ARHGAP35.
- RHOD is functionally linked, without direction, to [same complex, shared input] ANKFY1, DIAPH1, DIAPH2, FILIP1, HINT2, PAK5, PAK6, PLXNA1, PLXNB1, SRC, WHAMM.